Curated chemical-gene interactions, Comparative Toxicogenomics Database
Organism: Homo sapiens

The compound binds to protein:
- RXRA (PMID 29410257)

Interactions in context:
- the compound binds to and results in increased activity of PPARG protein (PMID 29410257)

Compound: diethylene glycol dibenzoate (MeSH C542008)
